A compound

Properties
Formula: C33H56O6
Exact mass: 548.4077
Mol weight: 548.79

Reactions
this compound + H2O <=> Cholesterol + D-Glucose (R01460, EC 3.2.1.104)

Classification
Lipids > ST  Sterol lipids > ST01 Sterols > ST0101 Cholesterol and derivatives

Name of this compound: Cholesteryl-beta-D-glucoside
KEGG compound C03855

Cross-references
PubChem: 6591
LIPIDMAPS: LMST01010173
NIKKAJI: J438.820H
